MNXR194155: thiocyanate desulfurase

Reaction: 2 Fe(II)-[cytochrome c] + sulfur + cyanate = 2 Fe(III)-[cytochrome c] + thiocyanate + H2O
Not balanced or not checked.
Compounds:
- Fe(II)-[cytochrome c] (MNXM1090057; rheaG:10350)
- sulfur (MNXM1107418; chebi:26833), S, charge 0, SMILES S
- cyanate (MNXM727224; chebi:29195), CNO, charge -1, SMILES N#C[O-]
- Fe(III)-[cytochrome c] (MNXM1090881; rheaG:14399)
- thiocyanate (MNXM1363636; chebi:18022), CNS, charge -1, SMILES N#C[S-]
- H2O (WATER; mnx:WATER), H2O, charge 0, SMILES [H]O[H]
EC numbers: 1.8.2.7 (thiocyanate desulfurase)

The same reaction in each source database:
- Rhea 63880: thiocyanate + 2 Fe(III)-[cytochrome c] + H2O = cyanate + sulfur + 2 Fe(II)-[cytochrome c] + 2 H(+)
